Organism: Rickettsia bellii (strain OSU 85-389)

Sub-pathway: dUMP from dCTP (dUTP route)
Step 1 of 2: dCTP deaminase, gene dcd (A1I_00380), UniProt A8GUI6, EC 3.5.4.13
  dCTP + H2O + H(+) = dUTP + NH4(+) [RHEA:22680]
  Function: Catalyzes the deamination of dCTP to dUTP.
  Evidence for the pathway: by sequence model
Step 2 of 2: Deoxyuridine 5'-triphosphate nucleotidohydrolase, gene dut (A1I_06125), UniProt A8GXE5, EC 3.6.1.23
  dUTP + H2O = dUMP + diphosphate + H(+) [RHEA:10248]
  Cofactors: Mg(2+)
  Evidence for the pathway: by sequence model

Pathway: dUMP biosynthesis (pyrimidine metabolism) in Rickettsia bellii (strain OSU 85-389).
